# Double-strand break repair
KEGG network variation map nt06506, Homo sapiens
Category: Pathway view; Replication and repair

Members
Double-strand break signaling (N01439): MRN == ATM == H2AX -> MRN+ATM+MDC1+H2AX == RNF8+HERC2+UBE2V2+UBE2N -> MRN+ATM+RNF8+MDC1+H2AX == L3MBTL2 == RNF168+UBE2V2+UBE2N+HERC2 == PIAS4
Loading of the SMC5-SMC6 complex (N01636): RNF168 -> RAD18+UBB == SLF1+SLF2 == SMC5-SMC6
DNA end resection and RPA loading (N01446): MRN == CtIP == BRCA1+BARD1 == UIMC1+ABRAXAS+BABAM1+BRE+BRCC3 -> BLM,WRN+DNA2+MRN == RPA
N01451: 
Homologous recombination (N01452): RPA == BRCA1+BARD1 == BRCA2+PALB2+DSS1 == RAD51 == BCDX2,CX3 -> RAD54 -> PCNA+RFC == POLD,POLE,POLK,POLH
Double Holliday junction dissolution (N01447): BLM == TOP3A == RMI
Double Holliday junction resolution (N01448): SLX == MUS81+EME1 == GEN1
Synthesis-dependent strand annealing (N01449): BLM,RECQL5,RTEL1 -> RAD52
Break induced replication (N01450): POLD3 == PIF1,MCM
Non-homologous end-joining (N01445): TP53BP1+RIF1+PAXIP1 -> Ku == DNAPKC -> DNAPK+ARTEMIS -> DNAPK+POLX -> DNAPK+APLF == (LIG4+XRCC4+XLF,PAXX)
V(D)J recombination (N01467): RAG1+RAG2 -> Ku == DNAPKC -> DNAPK+ARTEMIS -> DNAPK+POLX -> DNAPK == LIG4+XRCC4+XLF

Diseases
Immunodeficiency associated with DNA repair defects (H00094)

Cross-references
PATH: hsa03440 hsa03450
